A KEGG ortholog group

## Diseases
* Cohen syndrome (H00940)

## Functional classification
* KEGG Orthology (KO) > Brite Hierarchies > Protein families: genetic information processing > Membrane trafficking
* Membrane trafficking > Endosome - Golgi transport > Rab GTPases and associated proteins > Rab associated proteins

This ortholog is vacuolar protein sorting-associated protein 13B.
KEGG ortholog K19526
Symbol: VPS13B

## Genes in model organisms
* Homo sapiens (human): VPS13B
* Mus musculus (house mouse): Vps13b
* Drosophila melanogaster (fruit fly): Vps13B
* Rattus norvegicus (rat): Vps13b

## References
* Velayos-Baeza A et al. Analysis of the human VPS13 gene family. Genomics 84:536-49 (2004) PMID:15498460
* Seifert W et al. Cohen syndrome-associated protein, COH1, is a novel, giant Golgi matrix protein required for Golgi integrity. J Biol Chem 286:37665-75 (2011) PMID:21865173
